Pathway: XMP biosynthesis via salvage pathway
Organism: Pediococcus pentosaceus (strain ATCC 25745 / CCUG 21536 / LMG 10740 / 183-1w)

Class: Purine metabolism

Sub-pathway: XMP from xanthine
Step 1 of 1: Xanthine phosphoribosyltransferase, gene xpt (PEPE_1374), UniProt Q03EG0, EC 2.4.2.22
  XMP + diphosphate = xanthine + 5-phospho-alpha-D-ribose 1-diphosphate [RHEA:10800]
  Location: Cytoplasm
  Evidence for the pathway: by sequence model
